PDE6C: pathway-derived functional interactions
Reactome functional interaction network. Organism: Homo sapiens.

- PDE6C acts on [activation] CNGA3, CNGB3.
- PDE6C is acted on by [activation] GNB5, RGS9, RGS9BP.
- PDE6C is functionally linked, without direction, to [same complex, same reaction, shared input] PDE6H.
- PDE6C is functionally linked, without direction, to [same reaction, shared input] GNAT2.